MNXR134921: 10-methyl-trans-undec-2-enoyl-ACP:NADP+ oxidoreductase (A-specific)

Reaction: NADP(+) (MNXM5) + 10-methyl-undecanoyl-ACP (MNXM8006) = NADPH (MNXM738702) + 10-methyl-trans-undec-2-enoyl-ACP (MNXM8005)
Not balanced or not checked.
EC numbers: 1.3.1.0

The same reaction in each source database:
- ModelSEED rxn05424 (10-methyl-trans-undec-2-enoyl-ACP:NADP+ oxidoreductase (A-specific)): NADPH + H+ + 10-methyl-trans-undec-2-enoyl-ACP = NADP + 10-methyl-undecanoyl-ACP
